Regulated entity: SOST
Type: protein
Organism: Homo sapiens
Identifier: Q9BQB4
Protein name: Sclerostin

Curated causal relations that act on it:
BMPR1A (Bone morphogenetic protein receptor type-1A) up-regulates SOST (indirect).
  Evidence (PMID 19874086; Homo sapiens): These results demonstrate that bmpria in osteoblasts negatively regulates endogenous bone mass and wnt/beta-catenin signaling and that this regulation may be mediated by the activities of sost and dkk1.

PTH1R (Parathyroid hormone/parathyroid hormone-related peptide receptor) down-regulates the quantity of SOST (indirect).
  Evidence (PMID 28363951): Furthermore, PTH acts on osteocytes to suppress the expression of sclerostin, an inhibitor of canonical Wnt signaling (Li, et al. 2005; Semenov, et al. 2005)). PTH action on sclerostin is primarily through cAMP signaling (Keller and Kneissel 2005) and mediated by Myocyte enhancer factor-2 (MEF2) transcriptional regulators (Leupin, et al. 2007). Using the cAMP signaling pathway in osteoblasts, PTH also inhibits the expression of Dickkopf 1 (Dkk1) (Guo et al. 2010a), which is another Wnt pathway inhibitor